MNXR204860: reaction in the MetaNetX namespace

Reaction: (3R,5S)-fluvastatin (MNXM1368308) [side 1] = (3R,5S)-fluvastatin (MNXM1368308) [side 2]
Mass and charge balanced. Transport between compartments.
Compounds:
- (3R,5S)-fluvastatin (MNXM1368308; chebi:38565), C24H26FNO4, charge 0, SMILES CC(C)N1C2=C(C=CC=C2)C(C2=CC=C(F)C=C2)=C1/C=C/[C@@H](O)C[C@@H](O)CC(=O)O

The same reaction in each source database:
- VMH FVSitr: fluvastatin [cytosol] => fluvastatin [endoplasmic reticulum]
- VMH FVSitx: fluvastatin [cytosol] => fluvastatin [peroxisome]
- VMH FVSte: fluvastatin [cytosol] => fluvastatin [extracellular]
- VMH FVStep: fluvastatin [cytosol] => fluvastatin [extracellular]
- VMH FVStepp: fluvastatin [cytosol] => fluvastatin [periplasm]
- VMH FVStex: fluvastatin [extracellular] => fluvastatin [periplasm]
